MNXR129777: reaction in the MetaNetX namespace

Reaction: H(+) (MNXM1) + epichlorohydrin (MNXM52301) + chloride (MNXM735978) = 1,3-dichloropropan-2-ol (MNXM32272)
Mass and charge balanced.
Compounds:
- H(+) (MNXM1; mnx:PROTON), H, charge 1, SMILES [H+]
- epichlorohydrin (MNXM52301; chebi:37144), C3H5ClO, charge 0, SMILES ClCC1CO1
- chloride (MNXM735978; chebi:17996), Cl, charge -1, SMILES [Cl-]
- 1,3-dichloropropan-2-ol (MNXM32272; chebi:18917), C3H6Cl2O, charge 0, SMILES OC(CCl)CCl
EC numbers: 3.8.1

The same reaction in each source database:
- SABIO-RK 10502: 1,3-Dichloro-2-propanol = HCl + Epichlorohydrin
